Pathway: (R)-pantothenate biosynthesis
Organism: Aeromonas hydrophila subsp. hydrophila (strain ATCC 7966 / DSM 30187 / BCRC 13018 / CCUG 14551 / JCM 1027 / KCTC 2358 / NCIMB 9240 / NCTC 8049)

Class: Cofactor biosynthesis

Sub-pathway: (R)-pantoate from 3-methyl-2-oxobutanoate
Step 1 of 2: 3-methyl-2-oxobutanoate hydroxymethyltransferase, gene panB (AHA_3538), UniProt A0KP07, EC 2.1.2.11
  (6R)-5,10-methylene-5,6,7,8-tetrahydrofolate + 3-methyl-2-oxobutanoate + H2O = 2-dehydropantoate + (6S)-5,6,7,8-tetrahydrofolate [RHEA:11824]
  Cofactors: Mg(2+)
  Location: Cytoplasm
  Evidence for the pathway: by sequence model

Sub-pathway: (R)-pantothenate from (R)-pantoate and beta-alanine
Step 1 of 1: Pantothenate synthetase, gene panC (AHA_3539), UniProt A0KP08, EC 6.3.2.1
  (R)-pantoate + beta-alanine + ATP = (R)-pantothenate + AMP + diphosphate + H(+) [RHEA:10912]
  Location: Cytoplasm
  Evidence for the pathway: by sequence model
